Ortholog: Paramecium bursaria Chlorella virus GIY-YIG catalytic domain-containing endonuclease
KEGG ortholog K27555

## Functional classification
  KEGG Orthology (KO) > Not Included in Pathway or Brite > Unclassified: genetic information processing > Viral proteins
